Protein: NRAS (NRAS proto-oncogene, GTPase)
Organism: Homo sapiens
Source: PhosphoSitePlus regulatory sites
Protein type: G protein; G protein, monomeric; G protein, monomeric, Ras; Motility/polarity/chemotaxis; Oncoprotein
UniProt: P01111

Modified sites with a known effect (2):
- Y32 phosphorylation: QNHFVDEyDPTIEDS | domain Ras | function: molecular association, regulation; activity, inhibited | protein binding: RASA1 (induced); RALA (induced) | PMID 25157176; 26617336
- S89 phosphorylation: FAINNSKsFADINLY | domain Ras | function: activity, induced; molecular association, regulation; phosphorylation | process: carcinogenesis, induced; cell growth, induced; apoptosis, inhibited; signaling pathway regulation | protein binding: BRAF (induced); RAF1 (induced); PIK3CA (induced) | note: induces phosphorylation of ERK, MEK, Akt and hence NRas signaling; induces NRas signaling pathway | PMID 30712867; 32156748
